Organism: Mycoplasmoides pneumoniae (strain ATCC 29342 / M129 / Subtype 1) (Mycoplasma pneumoniae)

Sub-pathway: IMP from hypoxanthine
Step 1 of 1: Hypoxanthine-guanine phosphoribosyltransferase, gene hpt (MPN_672), UniProt P75119, EC 2.4.2.8
  hypoxanthine + 5-phospho-alpha-D-ribose 1-diphosphate => IMP + diphosphate [RHEA:17973]
  guanine + 5-phospho-alpha-D-ribose 1-diphosphate => GMP + diphosphate [RHEA:25424]
  Cofactors: Mg(2+)
  Location: Cytoplasm
  Evidence for the pathway: by similarity

Pathway: IMP biosynthesis via salvage pathway (purine metabolism) in Mycoplasmoides pneumoniae (strain ATCC 29342 / M129 / Subtype 1) (Mycoplasma pneumoniae).
